intrinsic apoptotic signaling enabled by bbc3 Drer
Organism: Danio rerio
Type: Gene Ontology causal activity model
Gene products: bbc3

Activities:
1. activity of bbc3 [mutant phenotype: PMID 34193827]
   is causally upstream of or within intrinsic apoptotic signaling pathway in response to DNA damage [mutant phenotype: PMID 34193827]